Pathway figure: Pathway enrichment analysis and immunoblot data
Paper: DPP-4 inhibitor linagliptin modulates myocardial metabolism in a model of coronary artery disease. Kelsey C. Muir, et al. JTCVS Open. 2025 Dec;28(NA). PMC12745004, F3

Caption: Pathway enrichment analysis and immunoblot data. A, KEGG pathway diagram demonstrating the downregulation of multiple enzymes involved in fatty acid degradation following linagliptin treatment. Proteins highlighted in red demonstrate downregulation. B, KEGG pathway diagram of glucagon signaling, specifically of gluconeogenesis and lactate metabolism. Linagliptin-treated swine showed downregulation of both pathways. Again, proteins highlighted in red represent downregulation. C, Representative immunoblots of proteins involved in glycolysis and the citric acid cycle. Linagliptin-treated swine demonstrated nuanced regulation of proteins involved in glycolysis and upregulation of several enzymes within the TCA cycle. MPC2, Mitochondrial pyruvate carrier 2; IDH2, isocitrate dehydrogenase 2
